TOP2A: innate immunity interactions
Curated in InnateDB. Organism: Homo sapiens.

- PIN1 physically associates with TOP2A (physical association). pull down, epithelial cell, osteosarcoma cell line, PMID 11940573